ATP6V0E1: pathway-derived functional interactions
Reactome functional interaction network. Organism: Homo sapiens.

ATP6V0E1 is acted on by [activation] CASTOR1, CASTOR2, FLCN, FNIP1, FNIP2, SAMTOR, SESN1, SESN2.
ATP6V0E1 is functionally linked, without direction, to [activation, inhibition] DEPDC5, ITFG2, KICS2, KPTN, MIOS, NPRL2, NPRL3, SEC13, SEH1L, SZT2, WDR24, WDR59.
ATP6V0E1 is functionally linked, without direction, to [same complex, shared input] ATP6AP1, MLST8, MTOR, RHEB, RPTOR, SLC38A9.
ATP6V0E1 is functionally linked, without direction, to [same complex] ATP6V0A1, ATP6V0A2, ATP6V0A4, ATP6V0B, ATP6V0C, ATP6V0D1, ATP6V0D2, ATP6V0E2, ATP6V1A, ATP6V1B1, ATP6V1B2, ATP6V1C1, ATP6V1C2, ATP6V1D, ATP6V1E1, ATP6V1E2, ATP6V1F, ATP6V1G1, ATP6V1G2, ATP6V1G3, ATP6V1H, LAMTOR1, LAMTOR2, LAMTOR3, LAMTOR4, LAMTOR5, RRAGA, RRAGB, RRAGC, RRAGD, TCIRG1.
ATP6V0E1 is inhibited by (-) [inhibition] SH3BP4.